The Nuclear Import Tax Protein (Tax) Family (TC 9.A.37)
=======================================================

Transporter Classification Database family. Class 9: Incompletely Characterized Transport Systems; subclass 9.A: Recognized transporters of unknown biochemical mechanism. 1 transport systems.

9.A.37.1.1  The Tax nuclear import proteinAnimalsTax of human T-Lymphotropic Virus Type I (HTLV-1) (ABC 71046)
  Substrates: protein
  Protein: Q1WF75 - Tax protein - Human T-lymphotropic virus 1
  PMIDs: 17067264
  Pfam: PF02959